Curated chemical-gene interactions, Comparative Toxicogenomics Database
Organism: Mus musculus

The compound results in increased expression of protein:
- Bax, Cyp2e1, Il6, Ripk1, Tnf (PMID 29574133)

The compound affects the expression of protein:
- Gclc, Hmox1, Nfe2l2 (PMID 29574133)

The compound results in increased phosphorylation of protein:
- Mapk1, Mapk3 (PMID 29574133)

The compound results in increased cleavage of protein:
- Casp3 (PMID 29574133)

The compound results in decreased activity of protein:
- Cat (PMID 29574133)

The compound results in increased activity of protein:
- Gpt (PMID 29574133)

The compound results in decreased expression of protein:
- Ugt1a1 (PMID 29574133)

Interactions in context:
- kaempferol inhibits the reaction [the compound results in increased expression of BAX protein] (PMID 29574133)
- kaempferol inhibits the reaction [the compound results in increased cleavage of CASP3 protein] (PMID 29574133)
- kaempferol inhibits the reaction [the compound results in decreased activity of CAT protein] (PMID 29574133)
- kaempferol inhibits the reaction [the compound results in increased expression of CYP2E1 protein] (PMID 29574133)
- kaempferol affects the reaction [the compound affects the expression of GCLC protein] (PMID 29574133)
- kaempferol inhibits the reaction [the compound results in increased activity of GPT protein] (PMID 29574133)
- kaempferol affects the reaction [the compound affects the expression of HMOX1 protein] (PMID 29574133)
- kaempferol inhibits the reaction [the compound results in increased expression of IL6 protein] (PMID 29574133)
- kaempferol inhibits the reaction [the compound results in increased phosphorylation of MAPK1 protein] (PMID 29574133)
- kaempferol inhibits the reaction [the compound results in increased phosphorylation of MAPK3 protein] (PMID 29574133)
- kaempferol affects the reaction [the compound affects the expression of NFE2L2 protein] (PMID 29574133)
- kaempferol inhibits the reaction [the compound results in increased expression of RIPK1 protein] (PMID 29574133)
- kaempferol inhibits the reaction [the compound results in increased expression of TNF protein] (PMID 29574133)
- kaempferol inhibits the reaction [the compound results in decreased expression of UGT1A1 protein] (PMID 29574133)

Effects on cell and tissue processes:
- kaempferol inhibits the reaction [the compound results in increased cellular response to DNA damage stimulus], in Liver (PMID 29574133)
- the compound results in increased cellular response to DNA damage stimulus, in Liver (PMID 29574133)
- kaempferol inhibits the reaction [the compound results in decreased glutathione biosynthetic process], in Liver (PMID 29574133)
- the compound results in decreased glutathione biosynthetic process, in Liver (PMID 29574133)
- kaempferol inhibits the reaction [the compound results in decreased glutathione peroxidase activity], in Liver (PMID 29574133)
- the compound results in decreased glutathione peroxidase activity, in Liver (PMID 29574133)
- kaempferol inhibits the reaction [the compound results in increased L-aspartate:2-oxoglutarate aminotransferase activity], in Liver (PMID 29574133)
- the compound results in increased L-aspartate:2-oxoglutarate aminotransferase activity, in Liver (PMID 29574133)
- kaempferol inhibits the reaction [the compound results in increased lipid catabolic process], in Liver (PMID 29574133)
- the compound results in increased lipid catabolic process, in Liver (PMID 29574133)
- kaempferol inhibits the reaction [the compound results in increased protein oxidation], in Liver (PMID 29574133)
- the compound results in increased protein oxidation, in Liver (PMID 29574133)
- kaempferol inhibits the reaction [the compound results in increased reactive oxygen species biosynthetic process], in Liver (PMID 29574133)
- the compound results in increased reactive oxygen species biosynthetic process, in Liver (PMID 29574133)
- kaempferol inhibits the reaction [the compound results in decreased superoxide dismutase activity], in Liver (PMID 29574133)
- the compound results in decreased superoxide dismutase activity, in Liver (PMID 29574133)

Compound: propacetamol (MeSH C063776)
